Thiamine diphosphate biosynthesis in Sorangium cellulosum (strain So ce56) (Polyangium cellulosum (strain So ce56))

Class: Cofactor biosynthesis

Member: Thiazole synthase, gene thiG (sce4242), UniProt A9EXF3, EC 2.8.1.10
  [ThiS sulfur-carrier protein]-C-terminal-Gly-aminoethanethioate + 2-iminoacetate + 1-deoxy-D-xylulose 5-phosphate = [ThiS sulfur-carrier protein]-C-terminal Gly-Gly + 2-[(2R,5Z)-2-carboxy-4-methylthiazol-5(2H)-ylidene]ethyl phosphate + 2 H2O + H(+) [RHEA:26297]
  Location: Cytoplasm
  Evidence for the pathway: by sequence model
